Gene Expression Patterns Associated with Survival in Glioblastoma
Gene Expression Patterns Associated with Survival in Glioblastoma. Christopher Morrison, et al. Int J Mol Sci. 2024 Apr;25(7):3668. PMC11011684, F3

Summary schema of interactions of the 4 genes (NGFR, IGFBP3, WIF1, and Col1A2) involved in the derivation of the Glioblastoma Prognostic Index (GPI) and respective signaling pathways affected (main pathway figure was taken from Reactome Resources).

Text mining of the figure suggests these Homo sapiens genes: WIF1, IGFBP3, NGFR, SMAD3, SMAD4, PLCG1, COL1A2, RHO, MTOR, PRKCA, CTNNB1, EGFR, YBX1, EP300
